Atg7: innate immunity interactions
Curated in InnateDB. Organism: Mus musculus.

- Complex of 4 interactors (covalent binding). comigration in sds page, PMID 16963840